MNXR197915: anthocyanidin synthase

Reaction: 2-oxoglutarate + (2R,3S,4S)-3,4-leucopelargonidin + O2 = (4S)-2,3-dehydroleucopelargonidin + CO2 + H(+) + succinate + H2O
Mass and charge balanced.
EC numbers: 1.14.20.4 (anthocyanidin synthase)

The same reaction in each source database:
- MetaCyc LEUCPEL-RXN: (2R,3S,4S)-leucopelargonidin + 2-oxoglutarate + dioxygen => (4S)-2,3-dehydroleucopelargonidin + succinate + CO2 + H2O + 2 H+
- Rhea 10768: (2R,3S,4S)-3,4-leucopelargonidin + 2-oxoglutarate + O2 = (4S)-2,3-dehydroleucopelargonidin + succinate + CO2 + H2O + H(+)
